# Cefazolin sodium hydrate (JP18)
KEGG drug D02226

Properties
- Formula: C14H13N8O4S3. 5H2O. Na
- Exact mass: 566.0648
- Mol weight: 566.57

Efficacy
- Antibacterial, Cell wall biosynthesis inhibitor

Targets
- penicillin binding protein

Pathways of the targets
- Peptidoglycan biosynthesis (ko00550)

Class
- Antibacterial
- DG01710  beta-Lactam antibiotic
- DG01714  Cephalosporin skeleton group
- DG01488  Cephem
- DG01774  First-generation cephalosporin

Classification
- Anatomical Therapeutic Chemical (ATC) classification > J ANTIINFECTIVES FOR SYSTEMIC USE > J01 ANTIBACTERIALS FOR SYSTEMIC USE > J01D OTHER BETA-LACTAM ANTIBACTERIALS > J01DB First-generation cephalosporins > J01DB04 Cefazolin
- USP drug classification > Antibacterials > Beta-lactam, Cephalosporins > Cefazolin
- Therapeutic category of drugs in Japan > 6  Agents against pathologic organisms and parasites > 61  Antibiotics > 613  Acting mainly on gram-positive and gram-negative bacteria > 6132  Cephem antibioitics
- Drug groups > Antibacterial > DG01710  beta-Lactam antibiotic > DG01714  Cephalosporin skeleton group > DG01488  Cephem > DG00550  Cefazolin
- Drug groups > Antibacterial > DG01774  First-generation cephalosporin > DG00550  Cefazolin
- Drug classes > Antibacterial > DG01488  Cephem
- Antimicrobials > Antibacterials > Cell wall biosynthesis inhibitor, beta-lactam > First-generation cephalosporin
- Drugs listed in the Japanese Pharmacopoeia > Chemicals

Comment
- Therapeutic category: 6132
- ATC code: J01DB04
- Chemical structure group: DG00550
- Product (DG00550): D00905<JP/US> D02226<JP>

Cross-references
- CAS: 115850-11-8
- PubChem: 7849285
- ChEBI: 34615
- LigandBox: D02226
